MNXR142091: R06430

Reaction: dTDP-2,6-dideoxy-D-glycero-hex-2-enos-4-ulose + H(+) + NADPH = dTDP-4-dehydro-2,6-dideoxy-alpha-D-glucose + NADP(+)
Mass and charge balanced.
Compounds:
- dTDP-2,6-dideoxy-D-glycero-hex-2-enos-4-ulose (MNXM162672; chebi:88119), C16H20N2O14P2, charge -2, SMILES CC1=CN([C@H]2C[C@H](O)[C@@H](COP(=O)([O-])OP(=O)([O-])O[C@@H]3C=C(O)C(=O)[C@@H](C)O3)O2)C(=O)NC1=O
- H(+) (MNXM1; mnx:PROTON), H, charge 1, SMILES [H+]
- NADPH (MNXM738702; chebi:57783), C21H26N7O17P3, charge -4, SMILES NC(=O)C1=CN([C@@H]2O[C@H](COP(=O)([O-])OP(=O)([O-])OC[C@H]3O[C@@H](N4C=NC5=C4N=CN=C5N)[C@H](OP(=O)([O-])[O-])[C@@H]3O)[C@@H](O)[C@H]2O)C=CC1
- dTDP-4-dehydro-2,6-dideoxy-alpha-D-glucose (MNXM5728; chebi:84537), C16H22N2O14P2, charge -2, SMILES CC1=CN([C@H]2C[C@H](O)[C@@H](COP(=O)([O-])OP(=O)([O-])O[C@@H]3C[C@@H](O)C(=O)[C@@H](C)O3)O2)C(=O)NC1=O
- NADP(+) (MNXM5; chebi:58349), C21H25N7O17P3, charge -3, SMILES NC(=O)C1=CC=C[N+]([C@@H]2O[C@H](COP(=O)([O-])OP(=O)([O-])OC[C@H]3O[C@@H](N4C=NC5=C4N=CN=C5N)[C@H](OP(=O)([O-])[O-])[C@@H]3O)[C@@H](O)[C@H]2O)=C1
EC numbers: 1.17.1.-

The same reaction in each source database:
- ModelSEED rxn04292 (R06430; NAD(P)H-dependent TDP-3,4-diketo-2,6-dideoxy-D-glucose 3-ketoreductase; dTDP-3,4-diketo-2,6-dideoxy-D-glucose 3-ketoreductase): NADPH + H+ + dTDP 1-ester with (6R)-5,6-dihydro-4-hydroxy-6-methyl-5-oxo-2H-pyran = NADP + dTDP-4-oxo-2,6-dideoxy-D-glucose
- ModelSEED rxn39719: NADPH + H+ + dTDP 1-ester with (6R)-5,6-dihydro-4-hydroxy-6-methyl-5-oxo-2H-pyran = NADP + dTDP-4-oxo-2,6-dideoxy-alpha-D-glucose
